4-phenylbutyric acid (part 2 of 2)
Homo sapiens, Comparative Toxicogenomics Database, MeSH C075773

- 4-phenylbutyric acid inhibits the reaction [7,8-Dihydro-7,8-dihydroxybenzo(a)pyrene 9,10-oxide results in increased expression of and results in increased secretion of IL18 protein] (PMID 35297523)
- 4-phenylbutyric acid inhibits the reaction [hydroquinone results in increased secretion of IL18 protein] (PMID 36646296)
- 4-phenylbutyric acid inhibits the reaction [7,8-Dihydro-7,8-dihydroxybenzo(a)pyrene 9,10-oxide results in increased expression of and results in increased secretion of IL1B protein] (PMID 35297523)
- 4-phenylbutyric acid inhibits the reaction [hydroquinone results in increased expression of and results in increased secretion of IL1B protein] (PMID 36646296)
- 4-phenylbutyric acid inhibits the reaction [IL1B protein results in increased expression of IL6 mRNA] (PMID 17709599)
- 4-phenylbutyric acid inhibits the reaction [IL1B protein results in increased expression of PTGS2 mRNA] (PMID 17709599)
- 4-phenylbutyric acid inhibits the reaction [Lipopolysaccharides results in increased expression of IL6 protein] (PMID 28245985)
- 4-phenylbutyric acid inhibits the reaction [Glucosamine inhibits the reaction [INS results in increased uptake of Deoxyglucose]] (PMID 20165829)
- 4-phenylbutyric acid inhibits the reaction [Palmitic Acid inhibits the reaction [INS1 protein results in increased uptake of 2-(N-(7-nitrobenz-2-oxa-1,3-diazol-4-yl)amino)-2-deoxyglucose]] (PMID 32283200)
- 4-phenylbutyric acid inhibits the reaction [Potassium Dichromate results in increased expression of LDHA protein] (PMID 32569804, 36473502)
- 4-phenylbutyric acid affects the reaction [Decitabine affects the expression of MAGEA9 mRNA] (PMID 17290406)
- 4-phenylbutyric acid affects the reaction [Decitabine affects the expression of MAGEA9 protein] (PMID 17290406)
- 4-phenylbutyric acid inhibits the reaction [Curcumin results in decreased expression of MAP1LC3B protein] (PMID 36640941)
- 4-phenylbutyric acid inhibits the reaction [flavokawain B results in increased expression of MAP1LC3B protein modified form] (PMID 30025493)
- 4-phenylbutyric acid inhibits the reaction [hydroquinone results in increased lipidation of MAP1LC3B protein] (PMID 37148176)
- 4-phenylbutyric acid inhibits the reaction [ochratoxin A results in increased expression of MAP1LC3B protein] (PMID 36058351)
- 4-phenylbutyric acid inhibits the reaction [Particulate Matter results in increased lipidation of MAP1LC3B protein] (PMID 36700298)
- 4-phenylbutyric acid inhibits the reaction [SC-66 compound results in increased lipidation of MAP1LC3B protein] (PMID 37741534)
- Curcumin inhibits the reaction [4-phenylbutyric acid results in decreased expression of MAP1LC3B protein] (PMID 36640941)
- 4-phenylbutyric acid inhibits the reaction [Cadmium Chloride results in increased expression of MAP3K5 protein] (PMID 29444456)
- 4-phenylbutyric acid inhibits the reaction [Ficusin results in increased phosphorylation of MAPK8 protein] (PMID 31364909)
- [4-phenylbutyric acid affects the acetylation of MECP2 protein] which affects the expression of TUBB3 protein (PMID 18497984)
- 4-phenylbutyric acid inhibits the reaction [Glucosamine results in decreased expression of MEF2A mRNA] (PMID 20165829)
- 4-phenylbutyric acid inhibits the reaction [Glucosamine results in decreased expression of MEF2A protein] (PMID 20165829)
- 4-phenylbutyric acid inhibits the reaction [alpha-Chlorohydrin results in decreased expression of MFN2 protein] (PMID 33651226)
- 4-phenylbutyric acid inhibits the reaction [chromium hexavalent ion results in decreased expression of MPC1 protein] (PMID 38992767)
- 4-phenylbutyric acid inhibits the reaction [Curcumin results in decreased phosphorylation of MTOR protein] (PMID 36640941)
- 4-phenylbutyric acid inhibits the reaction [hydroquinone results in decreased phosphorylation of MTOR protein] (PMID 37148176)
- 4-phenylbutyric acid inhibits the reaction [Lipopolysaccharides results in decreased phosphorylation of MTOR protein] (PMID 28245985)
- 4-phenylbutyric acid inhibits the reaction [Particulate Matter results in increased expression of NCOA4 protein] (PMID 36700298)
- 4-phenylbutyric acid inhibits the reaction [Potassium Dichromate results in decreased expression of ND1 protein] (PMID 36473502)
- 4-phenylbutyric acid inhibits the reaction [Lipopolysaccharides results in increased phosphorylation of NFKBIA protein] (PMID 28245985)
- 4-phenylbutyric acid inhibits the reaction [7,8-Dihydro-7,8-dihydroxybenzo(a)pyrene 9,10-oxide results in increased expression of NLRP3 protein] (PMID 35297523)
- 4-phenylbutyric acid inhibits the reaction [hydroquinone results in increased expression of NLRP3 protein] (PMID 36646296)
- 4-phenylbutyric acid inhibits the reaction [Rotenone results in increased expression of PARK7 protein] (PMID 17459145)
- 4-phenylbutyric acid inhibits the reaction [Acrylamide results in increased cleavage of PARP1 protein] (PMID 27634458)
- 4-phenylbutyric acid inhibits the reaction [pendulone results in increased cleavage of PARP1 protein] (PMID 35288263)
- 4-phenylbutyric acid inhibits the reaction [SC-66 compound results in increased cleavage of PARP1 protein] (PMID 37741534)
- 4-phenylbutyric acid inhibits the reaction [thymoquinone results in increased cleavage of PARP1 protein] (PMID 29981725)
- 4-phenylbutyric acid inhibits the reaction [[Cadmium Chloride results in increased abundance of Cadmium] which results in increased expression of PHGDH protein] (PMID 39427783)
- 4-phenylbutyric acid inhibits the reaction [Potassium Dichromate results in increased expression of PKM protein] (PMID 32569804, 36473502)
- 4-phenylbutyric acid inhibits the reaction [bisphenol A results in increased expression of PPARG mRNA] (PMID 36670177)
- 4-phenylbutyric acid inhibits the reaction [Glucosamine results in decreased expression of PPARGC1A mRNA] (PMID 20165829)
- 4-phenylbutyric acid inhibits the reaction [Glucosamine results in decreased expression of PPARGC1A protein] (PMID 20165829)
- 4-phenylbutyric acid inhibits the reaction [Particulate Matter results in increased expression of PTGS2 protein] (PMID 36700298)
- 4-phenylbutyric acid inhibits the reaction [hydroquinone results in increased expression of PYCARD protein] (PMID 36646296)
- 4-phenylbutyric acid inhibits the reaction [honokiol results in decreased expression of RELA protein] (PMID 34973135)
- 4-phenylbutyric acid inhibits the reaction [hydroquinone results in increased phosphorylation of RELA protein] (PMID 36646296)
- 4-phenylbutyric acid inhibits the reaction [Lipopolysaccharides affects the localization of RELA protein] (PMID 28245985)
- 4-phenylbutyric acid inhibits the reaction [SFTPC protein mutant form results in increased expression of XBP1 protein alternative form] (PMID 27638906)
- 4-phenylbutyric acid inhibits the reaction [Potassium Dichromate results in increased expression of SLC2A1 protein] (PMID 32569804, 36473502)
- 4-phenylbutyric acid inhibits the reaction [Glucosamine results in decreased expression of SLC2A4 mRNA] (PMID 20165829)
- 4-phenylbutyric acid inhibits the reaction [Glucosamine results in decreased expression of SLC2A4 protein] (PMID 20165829)
- mono-(2-ethylhexyl)phthalate inhibits the reaction [4-phenylbutyric acid results in increased expression of SLC5A6 protein] (PMID 36005737)
- 4-phenylbutyric acid inhibits the reaction [Particulate Matter results in decreased expression of SLC7A11 protein] (PMID 36700298)
- 4-phenylbutyric acid inhibits the reaction [Cadmium Chloride results in decreased expression of SQSTM1 protein] (PMID 33127495)
- 4-phenylbutyric acid inhibits the reaction [Curcumin results in decreased expression of SQSTM1 protein] (PMID 36640941)
- 4-phenylbutyric acid inhibits the reaction [Particulate Matter results in decreased expression of SQSTM1 protein] (PMID 36700298)
- 4-phenylbutyric acid inhibits the reaction [Potassium Dichromate results in decreased expression of SQSTM1 protein] (PMID 32569804)
- 4-phenylbutyric acid inhibits the reaction [SC-66 compound results in decreased expression of SQSTM1 protein] (PMID 37741534)
- 4-phenylbutyric acid inhibits the reaction [bisphenol A results in increased expression of SREBF1 mRNA] (PMID 36670177)
- 4-phenylbutyric acid inhibits the reaction [Amiodarone results in decreased expression of TG protein] (PMID 25295624)
- 4-phenylbutyric acid inhibits the reaction [mono-(2-ethylhexyl)phthalate results in decreased expression of TG protein] (PMID 36005737)
- 4-phenylbutyric acid inhibits the reaction [pendulone results in increased expression of TNFRSF10B protein] (PMID 35288263)
- [Decitabine co-treated with 4-phenylbutyric acid] affects the expression of TUBB3 protein (PMID 18497984)
- 4-phenylbutyric acid inhibits the reaction [Amiodarone results in increased expression of XBP1 mRNA] (PMID 25295624)
- 4-phenylbutyric acid inhibits the reaction [[Amiodarone results in increased splicing of XBP1 mRNA] which results in increased expression of XBP1 mRNA alternative form] (PMID 25295624)
- 4-phenylbutyric acid inhibits the reaction [benzyloxycarbonylleucyl-leucyl-leucine aldehyde results in increased expression of XBP1 protein alternative form] (PMID 27638906)
- 4-phenylbutyric acid inhibits the reaction [bisphenol A results in increased expression of XBP1 protein alternative form] (PMID 36670177)
- 4-phenylbutyric acid inhibits the reaction [Cadmium Chloride results in increased expression of XBP1 protein alternative form] (PMID 29444456, 30796460)
- 4-phenylbutyric acid inhibits the reaction [Glucosamine results in increased expression of XBP1 mRNA] (PMID 20165829)
- 4-phenylbutyric acid inhibits the reaction [Lipopolysaccharides results in increased expression of XBP1 protein alternative form] (PMID 28245985)

Effects on cell and tissue processes:
- 4-phenylbutyric acid inhibits the reaction [triphenyl phosphate results in increased aldosterone secretion], in Placenta, Trophoblasts, Cell Line, Tumor, Extracellular Fluid (PMID 38450882)
- 4-phenylbutyric acid inhibits the reaction [alpha-Chlorohydrin results in increased apoptotic process], in HEK293 Cells (PMID 33651226)
- 4-phenylbutyric acid inhibits the reaction [chromium hexavalent ion results in increased apoptotic process], in A549 Cells (PMID 30416085)
- 4-phenylbutyric acid inhibits the reaction [discretamine results in increased apoptotic process], in Colon, Cell Line, Tumor (PMID 32590070)
- 4-phenylbutyric acid inhibits the reaction [discretamine results in increased apoptotic process], in HT29 Cells (PMID 32590070)
- 4-phenylbutyric acid inhibits the reaction [Ficusin results in increased apoptotic process], in Hep G2 Cells (PMID 31364909)
- 4-phenylbutyric acid inhibits the reaction [fumonisin B1 results in increased apoptotic process], in Stomach, Epithelial Cells, Cell Line (PMID 31891755)
- 4-phenylbutyric acid inhibits the reaction [hydroquinone results in increased apoptotic process], in Spleen, Lymphocytes, Cell Line (PMID 37148176)
- 4-phenylbutyric acid inhibits the reaction [Lipopolysaccharides results in increased apoptotic process], in Endothelial Cells, Cell Line (PMID 33677747)
- 4-phenylbutyric acid inhibits the reaction [Particulate Matter results in increased apoptotic process], in Neurons, Cell Line, Tumor (PMID 36700298)
- 4-phenylbutyric acid inhibits the reaction [pendulone results in increased apoptotic process], in Lung, Cell Line, Tumor (PMID 35288263)
- 4-phenylbutyric acid inhibits the reaction [Pyrazinamide results in increased apoptotic process], in Hep G2 Cells (PMID 28063906)
- 4-phenylbutyric acid inhibits the reaction [Rifampin results in increased apoptotic process], in Liver, Cell Line, Transformed (PMID 27470132)
- 4-phenylbutyric acid inhibits the reaction [SC-66 compound results in increased apoptotic process], in Urinary Bladder, Cell Line, Tumor (PMID 37741534)
- 4-phenylbutyric acid inhibits the reaction [sodium iodate results in increased apoptotic process], in Retinal Pigment Epithelium, Cell Line (PMID 24053669)
- 4-phenylbutyric acid inhibits the reaction [Sodium Selenite results in increased apoptotic process], in MCF-7 Cells (PMID 34520753)
- 4-phenylbutyric acid inhibits the reaction [thymoquinone results in increased apoptotic process], in Urinary Bladder, Cell Line, Tumor (PMID 29981725)
- 4-phenylbutyric acid inhibits the reaction [Leflunomide results in decreased ATP biosynthetic process], in Hep G2 Cells (PMID 28988120)
- 4-phenylbutyric acid inhibits the reaction [Rifampin results in increased ATP biosynthetic process], in Liver, Cell Line, Transformed (PMID 27470132)
- 4-phenylbutyric acid inhibits the reaction [Lipopolysaccharides results in increased autophagosome assembly], in Lung, Cell Line, Tumor (PMID 28245985)
- 4-phenylbutyric acid inhibits the reaction [chromium hexavalent ion results in increased autophagy], in A549 Cells (PMID 30416085)
- 4-phenylbutyric acid inhibits the reaction [[hydroquinone results in increased autophagy] which results in increased abundance of monodansylcadaverine], in Spleen, Lymphocytes, Cell Line (PMID 37148176)
- 4-phenylbutyric acid inhibits the reaction [Particulate Matter results in increased autophagy], in Neurons, Cell Line, Tumor (PMID 36700298)
- 4-phenylbutyric acid inhibits the reaction [Ficusin results in increased cell death], in Hep G2 Cells (PMID 31364909)
- 4-phenylbutyric acid inhibits the reaction [hydroquinone results in increased cell death], in Retinal Pigment Epithelium, Cell Line (PMID 24053669)
- 4-phenylbutyric acid inhibits the reaction [Leflunomide results in increased cell death], in Hep G2 Cells (PMID 28988120)
- 4-phenylbutyric acid inhibits the reaction [nefazodone results in increased cell death], in Hep G2 Cells (PMID 27613715)
- 4-phenylbutyric acid inhibits the reaction [perhexiline maleate results in increased cell death], in Hep G2 Cells (PMID 33309543)
- 4-phenylbutyric acid inhibits the reaction [TAK-875 results in decreased cell growth], in Hep G2 Cells (PMID 30243991)
- 4-phenylbutyric acid inhibits the reaction [Lipopolysaccharides results in decreased cell population proliferation], in Lung, Cell Line, Tumor (PMID 28245985)
- 4-phenylbutyric acid inhibits the reaction [alpha-Chlorohydrin affects cellular calcium ion homeostasis], in HEK293 Cells (PMID 33651226)
- 4-phenylbutyric acid inhibits the reaction [[Particulate Matter affects cellular iron ion homeostasis] which results in increased abundance of Iron], in Neurons, Cell Line, Tumor, Intracellular Space (PMID 36700298)
- 4-phenylbutyric acid inhibits the reaction [ABTL0812 results in decreased cellular metabolic process], in A549 Cells (PMID 32397857)
- 4-phenylbutyric acid inhibits the reaction [ABTL0812 results in decreased cellular metabolic process], in Pancreas, Cell Line, Tumor (PMID 32397857)
- 4-phenylbutyric acid inhibits the reaction [alpha-Chlorohydrin results in decreased cellular metabolic process], in HEK293 Cells (PMID 33651226)
- 4-phenylbutyric acid inhibits the reaction [Cadmium Chloride results in decreased cellular metabolic process], in Kidney Tubules, Proximal, Epithelial Cells, Cell Line (PMID 33127495)
- 4-phenylbutyric acid inhibits the reaction [discretamine results in decreased cellular metabolic process], in Colon, Cell Line, Tumor (PMID 32590070)
- 4-phenylbutyric acid inhibits the reaction [discretamine results in decreased cellular metabolic process], in HT29 Cells (PMID 32590070)
- 4-phenylbutyric acid inhibits the reaction [fumonisin B1 results in decreased cellular metabolic process], in Stomach, Epithelial Cells, Cell Line (PMID 31891755)
- 4-phenylbutyric acid inhibits the reaction [hydroquinone results in decreased cellular metabolic process], in Lymphocytes, Cell Line, Transformed (PMID 36646296)
- 4-phenylbutyric acid inhibits the reaction [hydroquinone results in decreased cellular metabolic process], in Spleen, Lymphocytes, Cell Line (PMID 37148176)
- 4-phenylbutyric acid inhibits the reaction [Nanotubes, Carbon results in decreased cellular metabolic process], in Hep G2 Cells (PMID 32493873)
- 4-phenylbutyric acid inhibits the reaction [Nanotubes, Carbon results in decreased cellular metabolic process], in Bronchi, Cell Line (PMID 32493873)
- 4-phenylbutyric acid inhibits the reaction [Particulate Matter results in decreased cellular metabolic process], in Neurons, Cell Line, Tumor (PMID 36700298)
- 4-phenylbutyric acid inhibits the reaction [pendulone results in decreased cellular metabolic process], in Lung, Cell Line, Tumor (PMID 35288263)
- 4-phenylbutyric acid inhibits the reaction [SC-66 compound results in decreased cellular metabolic process], in Urinary Bladder, Cell Line, Tumor (PMID 37741534)
- [aristolochic acid I affects cellular metabolic process] which results in decreased abundance of 4-phenylbutyric acid, in Kidney, Cell Line (PMID 33212167)
- 4-phenylbutyric acid inhibits the reaction [discretamine results in increased cysteine-type endopeptidase activity], in Colon, Cell Line, Tumor (PMID 32590070)
- 4-phenylbutyric acid inhibits the reaction [discretamine results in increased cysteine-type endopeptidase activity], in HT29 Cells (PMID 32590070)
- 4-phenylbutyric acid inhibits the reaction [perhexiline maleate results in increased cysteine-type endopeptidase activity], in Hep G2 Cells (PMID 33309543)
- 4-phenylbutyric acid inhibits the reaction [nefazodone results in increased endoplasmic reticulum unfolded protein response], in Hep G2 Cells (PMID 27613715)
- [4-phenylbutyric acid co-treated with triphenyl phosphate] results in increased estrogen secretion, in Placenta, Trophoblasts, Cell Line, Tumor, Extracellular Fluid (PMID 38450882)
- 4-phenylbutyric acid inhibits the reaction [Particulate Matter results in increased ferroptosis], in Neurons, Cell Line, Tumor (PMID 36700298)
- [4-phenylbutyric acid co-treated with triphenyl phosphate] results in increased glucocorticoid secretion, in Placenta, Trophoblasts, Cell Line, Tumor, Extracellular Fluid (PMID 38450882)
- 4-phenylbutyric acid inhibits the reaction [[Particulate Matter affects glutathione metabolic process] which results in decreased abundance of Glutathione], in Neurons, Cell Line, Tumor (PMID 36700298)
- 4-phenylbutyric acid inhibits the reaction [Particulate Matter results in decreased glutathione peroxidase activity], in Neurons, Cell Line, Tumor (PMID 36700298)
- 4-phenylbutyric acid inhibits the reaction [hydroquinone results in increased lactate dehydrogenase activity], in Lymphocytes, Cell Line, Transformed, Extracellular Fluid (PMID 36646296)
- 4-phenylbutyric acid inhibits the reaction [bisphenol A results in increased lipid droplet formation], in Liver, Cell Line, Transformed (PMID 36670177)
- 4-phenylbutyric acid inhibits the reaction [[Particulate Matter results in increased lipid oxidation] which results in increased abundance of Malondialdehyde], in Neurons, Cell Line, Tumor (PMID 36700298)
- 4-phenylbutyric acid inhibits the reaction [pendulone results in increased mitochondrial depolarization], in Lung, Cell Line, Tumor, Mitochondria (PMID 35288263)
- 4-phenylbutyric acid inhibits the reaction [Silver Compounds results in increased negative regulation of ATP biosynthetic process], in Neural Stem Cells, Cell Line, Tumor (PMID 29306025)
- 4-phenylbutyric acid inhibits the reaction [ochratoxin A results in increased negative regulation of cell cycle], in Epithelium (PMID 36058351)
- 4-phenylbutyric acid inhibits the reaction [Cantharidin results in increased negative regulation of cell population proliferation], in Kidney Tubules, Proximal, Epithelial Cells, Cell Line, Transformed (PMID 35398186)
- 4-phenylbutyric acid inhibits the reaction [honokiol results in increased negative regulation of NF-kappaB transcription factor activity], in Gastric Mucosa, Cell Line, Tumor (PMID 34973135)
- 4-phenylbutyric acid inhibits the reaction [mono-(2-ethylhexyl)phthalate results in increased negative regulation of thyroid hormone generation], in Thyroid Epithelial Cells, Cell Line, Transformed (PMID 36005737)
- 4-phenylbutyric acid inhibits the reaction [[mono-(2-ethylhexyl)phthalate results in increased negative regulation of thyroid hormone generation] which results in decreased secretion of Thyroxine], in Thyroid Epithelial Cells, Cell Line, Transformed (PMID 36005737)
- 4-phenylbutyric acid inhibits the reaction [[mono-(2-ethylhexyl)phthalate results in increased negative regulation of thyroid hormone generation] which results in decreased secretion of Triiodothyronine], in Thyroid Epithelial Cells, Cell Line, Transformed (PMID 36005737)
- 4-phenylbutyric acid inhibits the reaction [Acrylamide results in increased neuron intrinsic apoptotic signaling pathway in response to endoplasmic reticulum stress], in Neural Stem Cells, Cell Line, Tumor (PMID 27634458)
- 4-phenylbutyric acid inhibits the reaction [Cadmium Chloride results in decreased plasma membrane organization], in Kidney Tubules, Proximal, Epithelial Cells, Cell Line (PMID 30796460)
- 4-phenylbutyric acid inhibits the reaction [ochratoxin A results in increased positive regulation of apoptotic process], in Epithelium (PMID 36058351)
- 4-phenylbutyric acid inhibits the reaction [Silver Compounds results in increased positive regulation of apoptotic process], in Neural Stem Cells, Cell Line, Tumor (PMID 29306025)
- 4-phenylbutyric acid inhibits the reaction [tris(1,3-dichloro-2-propyl)phosphate results in increased positive regulation of apoptotic process], in Neural Stem Cells, Cell Line, Tumor (PMID 27816613)
- 4-phenylbutyric acid promotes the reaction [Acetylcysteine inhibits the reaction [tris(1,3-dichloro-2-propyl)phosphate results in increased positive regulation of apoptotic process]], in Neural Stem Cells, Cell Line, Tumor (PMID 27816613)
- Acetylcysteine promotes the reaction [4-phenylbutyric acid inhibits the reaction [tris(1,3-dichloro-2-propyl)phosphate results in increased positive regulation of apoptotic process]], in Neural Stem Cells, Cell Line, Tumor (PMID 27816613)
- 4-phenylbutyric acid inhibits the reaction [ochratoxin A results in increased positive regulation of autophagy in response to ER overload], in Epithelium (PMID 36058351)
- 4-phenylbutyric acid inhibits the reaction [celastrol methyl ester results in increased positive regulation of cell death], in Esophagus, Cell Line, Tumor (PMID 38848824)
- 4-phenylbutyric acid inhibits the reaction [usnic acid results in increased positive regulation of endoplasmic reticulum stress-induced intrinsic apoptotic signaling pathway], in Hep G2 Cells (PMID 25870318)
- 4-phenylbutyric acid inhibits the reaction [Potassium Dichromate results in increased positive regulation of glycolytic process], in A549 Cells (PMID 32569804)
- 4-phenylbutyric acid inhibits the reaction [Nanotubes, Carbon results in increased positive regulation of lipid storage], in Aorta, Muscle, Smooth, Vascular, Myocytes, Smooth Muscle, Cells, Cultured (PMID 31047983)
- 4-phenylbutyric acid inhibits the reaction [triphenyl phosphate results in increased progesterone secretion], in Placenta, Trophoblasts, Cell Line, Tumor, Extracellular Fluid (PMID 38450882)
- 4-phenylbutyric acid inhibits the reaction [Cadmium Chloride results in increased protein lipidation], in Kidney Tubules, Proximal, Epithelial Cells, Cell Line (PMID 33127495)
- 4-phenylbutyric acid inhibits the reaction [Cantharidin results in increased protein lipidation involved in autophagosome assembly], in Kidney Tubules, Proximal, Epithelial Cells, Cell Line, Transformed (PMID 35398186)
- 4-phenylbutyric acid inhibits the reaction [Potassium Dichromate results in increased protein lipidation involved in autophagosome assembly], in A549 Cells (PMID 32569804)
- 4-phenylbutyric acid inhibits the reaction [Cadmium Chloride results in increased pyroptosis], in Kidney Tubules, Proximal, Epithelial Cells, Cell Line (PMID 30796460)
- 4-phenylbutyric acid inhibits the reaction [hydroquinone results in increased pyroptosis], in Lymphocytes, Cell Line, Transformed (PMID 36646296)
- 4-phenylbutyric acid inhibits the reaction [[discretamine affects reactive oxygen species metabolic process] which results in increased abundance of Reactive Oxygen Species], in Colon, Cell Line, Tumor (PMID 32590070)
- 4-phenylbutyric acid inhibits the reaction [[discretamine affects reactive oxygen species metabolic process] which results in increased abundance of Reactive Oxygen Species], in HT29 Cells (PMID 32590070)
- 4-phenylbutyric acid inhibits the reaction [[pendulone affects reactive oxygen species metabolic process] which results in increased abundance of Reactive Oxygen Species], in Lung, Cell Line, Tumor (PMID 35288263)
- 4-phenylbutyric acid inhibits the reaction [[Sodium Selenite affects reactive oxygen species metabolic process] which results in increased abundance of Reactive Oxygen Species], in MCF-7 Cells, Intracellular Space (PMID 34520753)
- 4-phenylbutyric acid inhibits the reaction [alpha-Chlorohydrin affects regulation of mitochondrial membrane potential], in HEK293 Cells, Mitochondria (PMID 33651226)
- 4-phenylbutyric acid inhibits the reaction [Sodium Selenite affects regulation of mitochondrial membrane potential], in MCF-7 Cells, Mitochondria (PMID 34520753)
- 4-phenylbutyric acid inhibits the reaction [Cantharidin results in increased response to endoplasmic reticulum stress], in Kidney Tubules, Proximal, Epithelial Cells, Cell Line, Transformed (PMID 35398186)
- 4-phenylbutyric acid inhibits the reaction [tris(1,3-dichloro-2-propyl)phosphate results in increased response to endoplasmic reticulum stress], in Neural Stem Cells, Cell Line, Tumor (PMID 27816613)
- 4-phenylbutyric acid promotes the reaction [Acetylcysteine inhibits the reaction [tris(1,3-dichloro-2-propyl)phosphate results in increased response to endoplasmic reticulum stress]], in Neural Stem Cells, Cell Line, Tumor (PMID 27816613)
- Acetylcysteine promotes the reaction [4-phenylbutyric acid inhibits the reaction [tris(1,3-dichloro-2-propyl)phosphate results in increased response to endoplasmic reticulum stress]], in Neural Stem Cells, Cell Line, Tumor (PMID 27816613)
- [4-phenylbutyric acid co-treated with triphenyl phosphate] results in increased testosterone secretion, in Placenta, Trophoblasts, Cell Line, Tumor, Extracellular Fluid (PMID 38450882)
- 4-phenylbutyric acid results in increased testosterone secretion, in Placenta, Trophoblasts, Cell Line, Tumor, Extracellular Fluid (PMID 38450882)
- 4-phenylbutyric acid inhibits the reaction [[bisphenol A affects triglyceride metabolic process] which results in increased abundance of Triglycerides], in Liver, Cell Line, Transformed (PMID 36670177)
